L-methionine biosynthesis via de novo pathway in Nitratidesulfovibrio vulgaris (strain DSM 19637 / Miyazaki F) (Desulfovibrio vulgaris)

Class: Amino-acid biosynthesis

Sub-pathway: L-methionine from L-homocysteine (MetE route)
Step 1 of 1: 5-methyltetrahydropteroyltriglutamate--homocysteine methyltransferase, gene metE (DvMF_2035), UniProt B8DMM2, EC 2.1.1.14
  5-methyltetrahydropteroyltri-L-glutamate + L-homocysteine = tetrahydropteroyltri-L-glutamate + L-methionine [RHEA:21196]
  Cofactors: Zn(2+)
  Function: Catalyzes the transfer of a methyl group from 5-methyltetrahydrofolate to homocysteine resulting in methionine formation.
  Evidence for the pathway: by sequence model
